Relations of Homo sapiens HAGLROS in Comparative Toxicogenomics Database, through Pathway Commons

HAGLROS is affected by cadmium dichloride [PMID 26472689]; propofol [PMID 35238236].